Chorismate biosynthesis in Mycobacterium leprae (strain Br4923)

Class: Metabolic intermediate biosynthesis

Sub-pathway: chorismate from D-erythrose 4-phosphate and phosphoenolpyruvate
Step 3 of 7: 3-dehydroquinate dehydratase, gene aroQ (MLBr00519), UniProt B8ZUK3, EC 4.2.1.10
  3-dehydroquinate = 3-dehydroshikimate + H2O [RHEA:21096]
  Evidence for the pathway: by sequence model
Step 7 of 7: Chorismate synthase, gene aroC (MLBr00516), UniProt B8ZUK0, EC 4.2.3.5
  5-O-(1-carboxyvinyl)-3-phosphoshikimate = chorismate + phosphate [RHEA:21020]
  Cofactors: FMNH2
  Evidence for the pathway: by sequence model
